References for The Trasferrin-mediated Heptapeptide-decorated Nanodrug (THN) Family (TC 2.B.93)
============================================================

Zhang, X., M. Shan, S. Li, J. Zhao, X. Pang, G. Yang, and Y. Shan. (2023). Investigating the trans-membrane transport of HAIYPRH peptide-decorated nano-drugs. Phys Chem Chem Phys 25: 9766-9771.